N(7)-methylguanine-tRNA biosynthesis in Streptococcus thermophilus (strain CNRZ 1066)

Class: tRNA modification

Member: tRNA (guanine-N(7)-)-methyltransferase, gene trmB (str1606), UniProt Q5LYG9, EC 2.1.1.33
  guanosine(46) in tRNA + S-adenosyl-L-methionine = N(7)-methylguanosine(46) in tRNA + S-adenosyl-L-homocysteine [RHEA:42708]
  Function: Catalyzes the formation of N(7)-methylguanine at position 46 (m7G46) in tRNA.
  Evidence for the pathway: by sequence model
